Possible Homo sapiens genes, matched automatically to the figure's text: SMAD3, ERG, SIRT1, TLR7, MYD88, CAT, CDK4

Caption: Schematic illustration of the dual role of estrogen (E2) signaling in the kidney. This diagram summarizes the context-dependent mechanisms by which E2 exerts opposing effects on renal physiology. Left panel (Protective Effects): E2 confers renoprotection through distinct receptor-mediated pathways. (1) Anti-inflammatory pathway: E2 binding to GPER activates the PI3K/Akt/IKK axis, leading to cytoplasmic sequestration of IκB-NF-κB and inhibition of NLRP3 inflammasome assembly, thereby reducing pro-inflammatory cytokines (e.g., TNF-α, IL-6, IL-1β). (2) Anti-fibrotic & Antioxidant pathways: E2 binding to nuclear receptors ERα/β enhances SIRT1/Nrf2 signaling, which suppresses Smad3-driven collagen gene transcription and upregulates antioxidant enzymes (SOD, CAT) to scavenge ROS. Right panel (Disease-Promoting Effects): In specific pathological contexts, E2 promotes disease progression through distinct receptors: (1) In polycystic kidney disease, E2-ERα signaling in cyst-lining epithelial cells drives aberrant proliferation via upregulation of Cyclin D1/CDK4, leading to cyst formation and enlargement. (2) In autoimmune nephropathy, E2 via GPER potentiates B cell TLR7/9-MyD88 signaling, leading to autoantibody (e.g., anti-dsDNA) production and subsequent immune complex glomerulonephritis. Created in https://BioRender.com
Paper: The double-edged sword effect of estrogen in kidney disease and its precision modulation. Jinlan Zhang, et al. Front Endocrinol (Lausanne). 2026 Jun 18;17(NA). PMC13322822, F1
Pathway figure: The dual role of estrogen (E2) signaling in the kidney
